YTHDF3 (Homo sapiens): relations recorded in Comparative Toxicogenomics Database
This database curates links between chemicals and genes. Its gene-to-gene pairs are inferred by rule, often only because both genes are linked to the same chemical, so the cited papers may not show a direct effect.

YTHDF3 has its expression controlled by FGF2 [PMID 37664457].
YTHDF3 is affected by (-)-demecolcine [PMID 23649840]; Arsenic [PMID 35363433]; CGP 52608 [PMID 28238834]; FR900359 [PMID 37730182]; Resveratrol [PMID 23557933]; Vincristine [PMID 23649840]; acrylamide [PMID 32763439]; aflatoxin B1 [PMID 30157460]; all-trans-retinoic acid [PMID 33167477]; aristolochic acid A [PMID 33212167]; benzo[a]pyrene diol epoxide I [PMID 19150397, 20018196]; bicalutamide [PMID 16631469]; bisphenol A [PMID 37567409]; cadmium atom [PMID 24376830]; copper(II) sulfate [PMID 19549813]; cyclosporin A [PMID 27989131]; formaldehyde [PMID 23649840]; fumonisin B1 [PMID 33496827]; indometacin [PMID 16984733]; ivermectin [PMID 32959892]; ribonucleotide; sodium arsenite [PMID 30528433]; uranium atom [PMID 15672453]; urethane [PMID 28818685]; valproic acid [PMID 29154799].
YTHDF3 is affected by zoledronic acid [PMID 20977926].
YTHDF3 is in a complex with RORA.